Relations of Homo sapiens KPLCE in Comparative Toxicogenomics Database, through Pathway Commons

KPLCE is affected by Arsenic [PMID 32525701]; Lactic Acid [PMID 30851411]; Resveratrol [PMID 23557933]; aflatoxin B1 [PMID 27153756]; benzo[a]pyrene [PMID 27901495]; sodium arsenite [PMID 34032870].